Automatic matches of the figure's words to Homo sapiens gene names (unchecked): CREB5, CREM, CREB3L4, ATF1, PRKAR2B, CREB3L2, ATF2, CREB3L1, MAPK3, PRKACG, CREB1, CREB3, CREB3L3, PRKAR2A, PRKAR1B, PRKACA, CDK5, MAPK1, PRKACB, PPP1R1B, PRKAR1A

Caption: Schematic of a signaling cascade activated by opiates. Opiates via the μ-opioid receptor activates the dopiminergic pathway leading to the increased DARPP-32 phosphorylation at Thr34 and increased PP-1 inhibition which modulates ERK activation and consequently the expression of the downstream transcriptional molecule CREB.
Paper: THERAPEUTIC TARGETING OF “DARPP-32”: A KEY SIGNALING MOLECULE IN THE DOPIMINERGIC PATHWAY FOR THE TREATMENT OF OPIATE ADDICTION. Supriya D. Mahajan, et al. Int Rev Neurobiol. ;88:199-222. PMC2838237, F1
Pathway figure: A signaling cascade activated by opiates
